Organism: Thermoanaerobacterales
Source: RegPrecise 3
Regulator type: Transcription factor
Regulation mode: repressor (activator)
Genomes: Thermoanaerobacter ethanolicus X514 (8 genes); Thermoanaerobacter italicus Ab9 (8 genes); Carboxydothermus hydrogenoformans Z-2901 (7 genes); Moorella thermoacetica ATCC 39073 (7 genes); Thermoanaerobacter tengcongensis MB4 (8 genes); Caldicellulosiruptor saccharolyticus DSM 8903 (7 genes); Anaerocellum thermophilum DSM 6725 (7 genes)
Most common sites: TTGTATAATTATAAAT, TTGCATAAATATAAAT, TTGTATTTTTATACAC, TTGTATTTTTATTCAT, ATGCATAAATATAAAT, TTGCATAAATATACAA

Regulated gene orthologs, most conserved first:
- argC (N-acetyl-gamma-glutamyl-phosphate reductase (EC 1.2.1.38)): 7 of 7 genomes (Teth514_0657, Thit_2172, CHY_2265, Moth_2290, TTE2498, Csac_1531, Athe_1079)
- argB (Acetylglutamate kinase (EC 2.7.2.8)): 7 of 7 genomes (Teth514_0659, Thit_2170, CHY_2263, Moth_2288, TTE2496, Csac_1530, Athe_1078)
- argG (Argininosuccinate synthase (EC 6.3.4.5)): 7 of 7 genomes (Teth514_0663, Thit_2166, CHY_2260, Moth_2285, TTE2494, Csac_1814, Athe_1249)
- argH (Argininosuccinate lyase (EC 4.3.2.1)): 7 of 7 genomes (Teth514_0664, Thit_2165, CHY_2259, Moth_2284, TTE2493, Csac_1813, Athe_1248)
- argJ (Glutamate N-acetyltransferase (EC 2.3.1.35) / N-acetylglutamate synthase (EC 2.3.1.1)): 5 of 7 genomes (Teth514_0658, Thit_2171, CHY_2264, Moth_2289, TTE2497)
- argD (Acetylornithine aminotransferase (EC 2.6.1.11)): 5 of 7 genomes (Teth514_0660, Thit_2169, CHY_2262, Moth_2287, TTE2495)
- carA (Carbamoyl-phosphate synthase small chain (EC 6.3.5.5)): 5 of 7 genomes (Teth514_0661, Thit_2168, TTE0815, Csac_2227, Athe_1540)
- carB (Carbamoyl-phosphate synthase large chain (EC 6.3.5.5)): 5 of 7 genomes (Teth514_0662, Thit_2167, TTE0816, Csac_2228, Athe_1541)
- argF (Ornithine carbamoyltransferase (EC 2.1.3.3)): 4 of 7 genomes (CHY_2261, Moth_2286, Csac_2229, Athe_1542)

Regulog: ArgR - Thermoanaerobacterales
Biological process: Arginine biosynthesis
Effector: Arginine
Regulator family: ArgR
